Reaction: (10S,17S)-diHpDHA (MNXM1559679) = (17S)-hydroperoxy-(4Z,7Z,10Z,13Z,15E,19Z)-docosahexaenoate (MNXM33738) + O2 (MNXM735438)
Mass and charge balanced.
Compounds:
- (10S,17S)-diHpDHA (MNXM1559679; metacycM:CPD-25503), C22H31O6, charge -1, SMILES CC/C=C\C[C@@H](/C=C/C=C\C=C\[C@H](C/C=C\C/C=C\CCC(=O)[O-])OO)OO
- (17S)-hydroperoxy-(4Z,7Z,10Z,13Z,15E,19Z)-docosahexaenoate (MNXM33738; chebi:133795), C22H31O4, charge -1, SMILES CC/C=C\C[C@@H](/C=C/C=C\C/C=C\C/C=C\C/C=C\CCC(=O)[O-])OO
- O2 (MNXM735438; chebi:15379), O2, charge 0, SMILES O=O

The same reaction in each source database:
- MetaCyc: (17S)-HpDHA + dioxygen => (10S,17S)-diHpDHA

Names: arachidonate 15-lipoxygenase
EC numbers: 1.13.11.33 (arachidonate 15-lipoxygenase)
Source identifiers: MetaCyc RXN-23029
MetaNetX MNXR199722
